Diagram of Ras/Raf/MAPK and PI3K/AKT/mTOR signaling pathways
BEZ235 increases sorafenib inhibition of hepatocellular carcinoma cells by suppressing the PI3K/AKT/mTOR pathway. Amin Li, et al. Am J Transl Res. 2019;11(9):5573-5585. PMC6789287, Figure 7

Diagram of Ras/Raf/MAPK and PI3K/AKT/mTOR signaling pathways. Binding of growth factors to receptors activates cascading activation of PI3K and Ras signaling pathways and promotes cell survival, proliferation, and migration. Activation of downstream proteins P90RSK and S6K down-regulates Bad expression and transposition to mitochondrial membranes, which promotes anti-apoptotic protein Bcl-xL expression and inhibits Cytochrome C release. Cytochrome C release can lead to cascading activation of caspase-9, caspase-3, and caspase-7 and result in cell apoptosis. In terms of cell-cycle regulation, GSK3β reduced the expression of cyclin D1, thereby inhibiting Rb phosphorylation and blocking cell-cycle progress. Phosphorylated AKT inhibits its activity by phosphorylating GSK3β and eventually promotes cell-cycle progression. Sorafenib (SFB), as well as BEZ235, targets multiple molecules to inhibit cell proliferation, migration, and cell-cycle progression and to promote cell apoptosis.

Text mining of the figure suggests these Homo sapiens genes: GSK3B, BAD, CASP9, CASP3
